Pathway figure: G protein signalling pathway of Saccharomyces cerevisiae and Cryptococcus neoformans
Paper: Structural composition and functional diversities of G proteins in fungi. Yuanyuan Xia, et al. Mycology. 2025 Aug 31;17(2). PMC13267034, F2

Caption: The G protein signalling pathway of Saccharomyces cerevisiae and Cryptococcus neoformans. Studies have indicated that mating requires the G protein and its downstream MAPK pathway in both yeast-like fungi. In addition, other biological processes, such as virulence expression and vegetative growth, are regulated by the cAMP signalling pathway. Interestingly, in C. neoformans, the cAMP pathway mediated by Gpa1 also influences mating. Mat2, Znf2, and Ste12 are transcription factors for modulating the mating in S. cerevisiae and C. neoformans; Sxi1α/Sxi2a are specific recognition factors essential for sexual development after cell fusion during heterothallic mating of C. neoformans. G protein-coupled receptors: Gpr-1, GPR2, GPR4, Ste2, and Ste3; Gα: Gpa1, Gpa2, and Gpa3; Gβ: Gpb1 and Ste4; Gγ: Ste18; Cac1, adenylyl cyclase; PKA, protein kinase A. The dotted line represents indirect regulation, and the solid line represents direct regulation. This figure was created with BioGDP.com
